EC 1.5.1.47: dihydromethanopterin reductase [NAD(P)+] (BRENDA)
Synonyms: dihydromethanopterin reductase, DmrA, H2MPT reductase
BRENDA pathways: methanogenesis from CO2
KEGG pathways: Folate biosynthesis

Caccamo, M.A.; Malone, C.S.; Rasche, M.E. Biochemical characterization of a dihydromethanopterin reductase involved in tetrahydromethanopterin biosynthesis in Methylobacterium extorquens AM1 (2004), J. Bacteriol., 186, 2068-2073.
Organisms: Methylorubrum extorquens, Methylorubrum extorquens ATCC 14718 / DSM 1338 / JCM 2805 / NCIMB 9133 / AM1
Protein: dmrA (C5B2R8) [Methylorubrum extorquens, Methylorubrum extorquens ATCC 14718 / DSM 1338 / JCM 2805 / NCIMB 9133 / AM1]
Natural substrates and products: 7,8-dihydromethanopterin + NAD(P)H + H+ -> 5,6,7,8-tetrahydromethanopterin + NAD(P)+ (the enzyme is involved in tetrahydromethanopterin biosynthesis) [Methylorubrum extorquens, Methylorubrum extorquens ATCC 14718 / DSM 1338 / JCM 2805 / NCIMB 9133 / AM1]
Substrates and products: 7,8-dihydromethanopterin + NAD(P)H + H+ -> 5,6,7,8-tetrahydromethanopterin + NAD(P)+ (dihydrofolate is not a substrate, no activity with reduced methyl viologen) [Methylorubrum extorquens, Methylorubrum extorquens ATCC 14718 / DSM 1338 / JCM 2805 / NCIMB 9133 / AM1]
Cofactors: NADH (the specific activity with NADH is 15% of the rate observed with NADPH) [Methylorubrum extorquens]; NADPH (the specific activity with NADH is 15% of the rate observed with NADPH) [Methylorubrum extorquens]
Specific activity: 2.8 µmol/min/mg (pH 5.3, 30°C) [Methylorubrum extorquens]
Subunits: homodimer (2 * 17000, SDS-PAGE) [Methylorubrum extorquens]
Molecular weight: 17000 Da (2 * 17000, SDS-PAGE) [Methylorubrum extorquens]; 38500 Da (gel filtration) [Methylorubrum extorquens]
pH optimum: 5.3 [Methylorubrum extorquens]
pH range: 4.8-6.3 (pH 4.8: about 55% of maximal activity, pH 6.3: about 70% of maximal activity) [Methylorubrum extorquens]
Temperature optimum: 30 °C [Methylorubrum extorquens]
Temperature range: 20-35 °C (20°C: about 90% of maximal activit, 35°C: about 70% of maximal activity) [Methylorubrum extorquens]
Cloning: expression in Escherichia coli as a six-histidine tag [Methylorubrum extorquens]
Names used: DmrA [Methylorubrum extorquens]; H2MPT reductase [Methylorubrum extorquens]

Burton, M.; Abanobi, C.; Wang, K.; Ma, Y.; Rasche, M. Substrate specificity analysis of dihydrofolate/dihydromethanopterin reductase homologs in methylotrophic alpha-proteobacteria (2018), Front. Microbiol., 9, 2439 .
Organisms: Hyphomicrobium nitrativorans, Methylobacterium nodulans, Methylobacterium nodulans LMG 21967, Methylorubrum extorquens, Methylorubrum extorquens DSM 1338, Methylorubrum extorquens ATCC 14718, Methylorubrum extorquens JCM 2805, Methylorubrum extorquens NCIMB 9133
Protein: Mnod_4941 (B8IHA6) [Methylobacterium nodulans, Methylobacterium nodulans LMG 21967]; dmrA (C5B2R8) (dmrA (C5B2R8): Methylobacterium extorquens) [Methylorubrum extorquens, Methylorubrum extorquens DSM 1338]; dmrA (C5B2R8) (Methylobacterium extorquens) [Methylorubrum extorquens ATCC 14718, Methylorubrum extorquens JCM 2805, Methylorubrum extorquens NCIMB 9133]
Natural substrates and products: 7,8-dihydromethanopterin + NADPH + H+ <=> 5,6,7,8-tetrahydromethanopterin + NADP+ [Methylorubrum extorquens, Methylorubrum extorquens NCIMB 9133, Methylorubrum extorquens DSM 1338, Methylorubrum extorquens ATCC 14718, Methylorubrum extorquens JCM 2805]
Substrates and products: 7,8-dihydromethanopterin + NADPH + H+ -> 5,6,7,8-tetrahydromethanopterin + NADP+ [Methylorubrum extorquens, Methylobacterium nodulans, Hyphomicrobium nitrativorans, Methylorubrum extorquens NCIMB 9133, Methylorubrum extorquens DSM 1338, Methylorubrum extorquens ATCC 14718, Methylobacterium nodulans LMG 21967, Methylorubrum extorquens JCM 2805]; dihydrosarcinapterin + NADPH + H+ -> tetrahydrosarcinapterin + NADP+ [Methylorubrum extorquens, Methylobacterium nodulans, Hyphomicrobium nitrativorans, Methylorubrum extorquens NCIMB 9133, Methylorubrum extorquens DSM 1338, Methylorubrum extorquens ATCC 14718, Methylobacterium nodulans LMG 21967, Methylorubrum extorquens JCM 2805]; no activity with 7,8-dihydrofolate [Methylobacterium nodulans, Hyphomicrobium nitrativorans, Methylobacterium nodulans LMG 21967]
Cofactors: NADP+ [Methylorubrum extorquens]
KM: Michaelis-Menten kinetics [Methylorubrum extorquens]; 0.102 mM for dihydrosarcinapterin (pH 6.8, 23°C) [Hyphomicrobium nitrativorans]; 0.193 mM for 7,8-dihydromethanopterin (pH 5.3, 23°C, recombinant C-terminally His4-tagged enzyme) [Methylorubrum extorquens]; 0.195 mM for dihydrosarcinapterin (pH 5.3, temperature not specified in the publication) [Methylorubrum extorquens]; 0.695 mM for dihydrosarcinapterin (pH 6.8, 23°C) [Methylobacterium nodulans]
kcat: 1.5 s-1 for 7,8-dihydromethanopterin (pH 5.3, 23°C, recombinant C-terminally His4-tagged enzyme) [Methylorubrum extorquens]; 1.5 s-1 for dihydrosarcinapterin (pH 5.3, temperature not specified in the publication) [Methylorubrum extorquens]; 1.6 s-1 for dihydrosarcinapterin (pH 6.8, 23°C) [Methylobacterium nodulans]; 2.9 s-1 for dihydrosarcinapterin (pH 6.8, 23°C) [Hyphomicrobium nitrativorans]
kcat/KM: 7.77 mM-1 s-1 for 7,8-dihydromethanopterin (pH 5.3, 23°C, recombinant C-terminally His4-tagged enzyme) [Methylorubrum extorquens]
Specific activity: 0.63 µmol/min/mg (substrate dihydrosarcinapterin, pH 6.8, 23°C) [Methylobacterium nodulans]; 2.24 µmol/min/mg (substrate dihydrosarcinapterin, pH 5.3, temperature not specified in the publication) [Methylorubrum extorquens]; 2.82 µmol/min/mg (substrate dihydrosarcinapterin, pH 6.8, 23°C) [Hyphomicrobium nitrativorans]
Function: evolution (homology of DmrA to dihydrofolate reductases leads to the proposal that DmrA evolved from an ancestral dihydrofolate reductase following horizontal transfer of tetrahydromethanopterin (H4MPT) biosynthesis genes from anaerobic archaea to aerobic bacteria. Methylobacterium extorquens AM1 contains one dihydromethanopterin reductase (DmrA) and two putative dihydrofolate reductases, DfrA and DfrB (EC 1.5.1.3), that, respectively, share 26% identity (41% similarity) and 34% identity (53% similarity) with DmrA. DmrA shares no sequence homology with the FMN-containing dihydromethanopterin reductase discovered in archaea (DmrX) or related archaeallike flavoproteins (AfpA and DmrB) from beta-proteobacteria. Phylogenetic analysis and tree. Conformational modeling of DmrA and DfrB) [Methylorubrum extorquens]; metabolism (dihydromethanopterin reductase (DmrA) catalyzes the final step of tetrahydromethanopterin (H4MPT) biosynthesis. In the pathways of H4MPT and tetrahydrofolate (H4F) biosynthesis, the last step requires the activity of dihydromethanopterin reductase (Dmr) or dihydrofolate reductase (Dfr). Methylobacterium extorquens AM1 contains one dihydromethanopterin reductase (DmrA) and two putative dihydrofolate reductases, DfrA and DfrB, that, respectively, share 26% identity (41% similarity) and 34% identity (53% similarity) with DmrA) [Methylorubrum extorquens]; physiological function (methane-producing archaea and methylotrophic bacteria use tetrahydromethanopterin (H4MPT) and/or tetrahydrofolate (H4F) as coenzymes in one-carbon (C1) transfer pathways. Dihydromethanopterin reductase (DmrA) catalyzes the final step of tetrahydromethanopterin (H4MPT) biosynthesis. The facultative methylotroph Methylobacterium extorquens AM1, growth on single-carbon (C1) substrates involves the use of both tetrahydromethanopterin (H4MPT) and tetrahydrofolate (H4F)) [Methylorubrum extorquens]
Source tissue: the facultative methylotroph Methylobacterium extorquens AM1, growth on single-carbon (C1) substrates involves the use of both tetrahydromethanopterin (H4MPT) and tetrahydrofolate (H4F) [Methylorubrum extorquens]
Subunits: x * 15800, C-terminally His4-tagged enzyme DmrA, SDS-PAGE [Methylorubrum extorquens]
pH optimum: 5.3 (assay at) [Methylorubrum extorquens]
Temperature optimum: 15-37 °C (broad) [Methylobacterium nodulans, Hyphomicrobium nitrativorans]; 23 °C (assay at room temperature) [Methylorubrum extorquens]
Cloning: gene dmrA, phylogenetic analysis and tree, recombinant expression of N-terminally His6-tagged and C-terminally His4-tagged enzyme in Escherichia coli strain BL21 [Methylorubrum extorquens]
Purification: recombinant His-tagged enzymes from Escherichia coli strain BL21 by nickel affinity chromatography [Methylorubrum extorquens]
Names used: dihydromethanopterin reductase [Methylorubrum extorquens]; DmrA [Methylorubrum extorquens]; Mnod_4941 [Methylobacterium nodulans]